DBI (diazepam binding inhibitor (GABA receptor modulator, acyl-CoA binding protein))
Signalling relations curated in SPIKE. Organism: Homo sapiens.

- Upstream: AR activates (+) DBI by transcription regulation [Massie 2007, PMID 17721441]
- Interacts with: PPCDC (Y2H) [PMID 16169070, 17145710]